Pathway figure: Lithium exerts neuroprotective effects in ischemic stroke through multiple mechanisms
Paper: Exploring the Neuroprotective Effects of Lithium in Ischemic Stroke: A literature review. Weihua Wang, et al. Int J Med Sci. 2024;21(2). PMC10758146, F1
Possible Homo sapiens genes, matched automatically to the figure's text: CTNNB1, NLRP3, BDNF, MTOR

Caption: Lithium exerts neuroprotective effects in ischemic stroke through multiple mechanisms. GSK-3: glycogen synthase kinase 3; mTOR: mammalian target of rapamycin; MAPK: mitogen-activated protein kinase; ERK: extracellular signal- regulated kinase; MMP: matrix metalloproteinase; NMDAR: N-methyl-d-aspartate receptor; FoxO3a: forkhead box O3; NLRP3: nucleotide-binding oligomerization domain, leucine-rich repeat and pyrin domain-containing protein 3; cAMP: cyclic adenosine monophosphate; PKA: protein kinase A; PI3K: phosphatidylinositol 3-kinase; AKT: protein kinase B; CREB: cAMP-response element binding protein; BDNF: brain-derived neurotrophic factor; Trk: tropomyosin-related kinase; PSD-95: postsynaptic density protein 95; GAP-43: growth associated protein-43; BBB: blood-brain barrier. Lines with solid arrows represent stimulatory connections; lines with flattened ends represent inhibitory connections. Dashed lines represent pathways with reduced activity as a result of lithium treatment
